Control of B Lymphocyte Development and Functions by the mTOR Signaling Pathways
Control of B Lymphocyte Development and Functions by the mTOR Signaling Pathways. Terri N. Iwata, et al. Cytokine Growth Factor Rev. ;35:47-62. PMC5559228, F2

Antigen binding and aggregation of the B cell receptor (BCR) combined with co-receptor ligation leads to activation of the Ras/Raf/Mek/Erk and PI3 kinase/Akt protein kinase cascades, which have been shown to activate mTORC1 (mTOR/Raptor complex) activation through phosphorylation and inhibition of TSC2 (tuberous sclerosis complex protein 2). The TSC complex negatively regulates mTORC1 by suppressing activation of the Rheb GTPase, which necessary for activating mTORC1 catalytic activity. Although not demonstrated in B cells, amino acid sufficiency is also necessary to activate mTORC1 by association with active v-ATPase/Ragulator/Rag GTPase complexes on the surface of the lysosome (see for details). mTOR is also negatively regulated by low energy (low ATP/high AMP) levels through activation of AMP kinase (AMPK). Activated AMPK inhibits mTORC1 activity through phosphorylation and inhibition of Raptor (a positive regulator of mTOR) and phosphorylation and activation of the TSC complex. AMPK supports the generation of ATP and nutrients through upregulation of mitochondrial biogenesis and autophagy, while mTORC1 suppresses autophagy and promotes cell growth and proliferation. The PI3K pathway also activates mTORC2 (mTOR/Rictor complex), which also increases mTORC1 activity through direct phosphorylation and activation of Akt. Wnt signaling inhibits mTORC1 by inhibiting Gsk3b, which is a positive regulator of the TSC complex.*Positive regulators of mTORC1 signaling are depicted in green, and negative regulators of mTORC1 are depicted in blue. Folliculin and Fnip1/2 have been described as both positive and negative regulators of mTORC1.

Possible Homo sapiens genes, matched automatically to the figure's text: CD19, SYK, LYN, GRB2, PTEN, BTK, RICTOR, MTOR, FNIP2, FNIP1, TSC2, TSC1, RHEB, ULK1
